MetaCyc pathway: reductive acetyl coenzyme A pathway II (autotrophic methanogens)

12 reactions in ModelSEED biochemistry, ordered through shared intermediates.

1. rxn02480 | 5,10-Methenyltetrahydromethanopterin 10-hydrolase (decyclizing) | H2O + 5,10-Methenyltetrahydromethanopterin <=> H+ + 5-Formyl-H4MPT | EC 3.5.4.27
2. rxn06696 | hydrogen:N5,N10-methenyltetraydromethanopterin oxidoreductase | 5,10-Methenyltetrahydromethanopterin + H2 <=> H+ + 5,10-Methylenetetrahydromethanopterin | EC 1.12.98.2
3. rxn17445 | formylmethanofuran-tetrahydromethanopterin formyltransferase | H+ + H4MPT + Formyl-methanofurans <=> 5-Formyl-H4MPT + Methanofurans | EC 2.3.1.101
4. rxn19033 | acetyl-CoA:corrinoid protein O-acetyltransferase | Acetyl-CoA + Corrinoid-Fe-S-proteins <=> CoA + CO + Methylated-corrinoid-Fe-S-Proteins | EC 2.3.1.169
5. rxn17208 | carbon-monoxide dehydrogenase (ferredoxin) | H2O + CO + Oxidized-ferredoxins <=> CO2 + 3 H+ + Reduced-ferredoxins | EC 1.2.7.4
6. rxn19729 | formylmethanofuran:(acceptor) oxidoreductase | H2O + Acceptor + Formyl-methanofurans <=> CO2 + 4 H+ + Donor-H2 + Methanofurans | EC 1.2.99.5
7. rxn20192 | methylene-H4MPT reductase | 5-Methyl-H4MPT + Oxidized-Factor-F420 <=> 5,10-Methylenetetrahydromethanopterin + Reduced-Factor-F420 | EC 1.5.98.2, 1.5.99.11
8. rxn44838 | unnamed reaction | H+ + H4MPT + Formyl-methanofurans <=> Methanofurans | EC 2.3.1.101
9. rxn46184 | unnamed reaction | H2O + Formyl-methanofurans + 2 Oxidized-ferredoxins <=> CO2 + H+ + Methanofurans + 2 Reduced-ferredoxins | EC 1.2.7.12
10. rxn40505 | unnamed reaction | H2O + CO + 2 Oxidized-ferredoxins <=> CO2 + 3 H+ + 2 Reduced-ferredoxins | EC 1.2.7.4
11. rxn45243 | unnamed reaction | H4MPT + Methylated-corrinoid-Fe-S-Proteins <=> H+ + MTAC
12. rxn46111 | unnamed reaction | Acetyl-CoA + 2 H+ + MTAC <=> CoA + CO + Methylated-corrinoid-Fe-S-Proteins | EC 2.3.1.169

Classes: Gluconeogenesis; Autotrophic CO2 Fixation; CO2 Fixation; C1 Compound Utilization and Assimilation; Sugar Biosynthesis; Carbohydrate Biosynthesis; Degradation/Utilization/Assimilation

Contained in: gluconeogenesis II (Methanobacterium thermoautotrophicum); Methanobacterium thermoautotrophicum biosynthetic metabolism